ZNF621: innate immunity interactions
Curated in InnateDB. Organism: Homo sapiens.

ZNF621 interacts with CBX5 (physical association). anti tag coimmunoprecipitation, epithelial cell, embryonic kidney cell line, PMID 26186194
ZNF621 interacts with LRP4 (physical association). anti tag coimmunoprecipitation, epithelial cell, embryonic kidney cell line, PMID 26186194
ZNF621 interacts with TRIM27 (physical association). anti tag coimmunoprecipitation, epithelial cell, embryonic kidney cell line, PMID 26186194
ZNF621 interacts with TRIM28 (physical association). anti tag coimmunoprecipitation, epithelial cell, embryonic kidney cell line, PMID 26186194
ZNF621 interacts with TRIM39 (physical association). anti tag coimmunoprecipitation, epithelial cell, embryonic kidney cell line, PMID 26186194